Map: Apoptosis
KEGG network variation map nt06414, Homo sapiens
Category: 

## Members
* Extrinsic apoptotic pathway (N00145): TNF -> TNFRSF1A -> (RIPK1+TRADD+TRAF2/5) -> FADD -> CASP8 -> (CASP3,CASP7)
* Mutation-caused aberrant Htt to extrinsic apoptotic pathway (N00983): HTT* // (HIP1+IFT57) -> CASP8 -> CASP3
* Crosstalk between extrinsic and intrinsic apoptotic pathways (N00146): (FASLG,TNFSF10) -> (FAS,TNFRSF10B) -> FADD -> (CASP8,CASP10) -> BID -> (BAX,BAK1) -> CYCS == APAF1 -> CASP9 -> (CASP3,CASP7)
* Mutation-caused aberrant Abeta to crosstalk between extrinsic and intrinsic apoptotic pathways (N01005): APP* -> Abeta -> FAS -> FADD -> CASP8 -> BID -> (BAX,BAK1) -> CYCS == APAF1 -> CASP9 -> CASP3
* Intrinsic apoptotic pathway (N00098): (PMAIP1,BBC3,BAD,BCL2L11) -| (BCL2,BCL2L1) -| (BAX,BAK1) -> CYCS == APAF1 -> CASP9 -> (CASP3,CASP7)
* Mutation-caused aberrant SOD1 to intrinsic apoptotic pathway (N01135): SOD1* -| BCL2 -| (BAX,BAK1) -> CYCS == APAF1 -> CASP9 -> CASP3
* Mutation-inactivated DJ1 to intrinsic apoptotic pathway (N01051): DJ1* // BCL2L1 // BAX
* Mutation-inactivated PINK1 to intrinsic apoptotic pathway (N01050): PINK1* // PRKN // BAX -> CYCS == APAF1 -> CASP9 -> CASP3
* Mutation-inactivated PRKN to intrinsic apoptotic pathway (N01049): PRKN* // BAX -> CYCS == APAF1 -> CASP9 -> CASP3
* Mutation-inactivated PINK1 to intrinsic apoptotic pathway (N01048): PINK1* // (HTRA2,TRAP1) // CYCS == APAF1 -> CASP9 -> CASP3
* Mutation-activated LRRK2 to intrinsic apoptotic pathway (N01047): LRRK2* -> CYCS == APAF1 -> CASP9 -> CASP3
* FAS-JNK signaling pathway (N01056): FASLG -> FAS -> (DAXX+ASK1) -> JNK
* Mutation-inactivated DJ1 to FAS-JNK signaling patwhay (N01057): DJ1* // (DAXX+ASK1) -> JNK

## Diseases
* Alzheimer disease (AD) (H00056)
* Parkinson disease (PD) (H00057)
* Amyotrophic lateral sclerosis (ALS) (H00058)
* Huntington disease (HD) (H00059)
